Reaction: (6Z,9Z,12Z,15Z)-octadecatetraenoyl-CoA (MNXM1103967) + H2O (WATER) = H(+) (MNXM1) + (6Z,9Z,12Z,15Z)-octadecatetraenoate (MNXM5608) + CoA (MNXM727276)
Mass and charge balanced.
Compounds:
- (6Z,9Z,12Z,15Z)-octadecatetraenoyl-CoA (MNXM1103967; chebi:71489), C39H58N7O17P3S, charge -4, SMILES CC/C=C\C/C=C\C/C=C\C/C=C\CCCCC(=O)SCCNC(=O)CCNC(=O)[C@H](O)C(C)(C)COP(=O)([O-])OP(=O)([O-])OC[C@H]1O[C@@H](N2C=NC3=C2N=CN=C3N)[C@H](O)[C@@H]1OP(=O)([O-])[O-]
- H2O (WATER; mnx:WATER), H2O, charge 0, SMILES [H]O[H]
- H(+) (MNXM1; mnx:PROTON), H, charge 1, SMILES [H+]
- (6Z,9Z,12Z,15Z)-octadecatetraenoate (MNXM5608; chebi:77222), C18H27O2, charge -1, SMILES CC/C=C\C/C=C\C/C=C\C/C=C\CCCCC(=O)[O-]
- CoA (MNXM727276; chebi:57287), C21H32N7O16P3S, charge -4, SMILES CC(C)(COP(=O)([O-])OP(=O)([O-])OC[C@H]1O[C@@H](N2C=NC3=C2N=CN=C3N)[C@H](O)[C@@H]1OP(=O)([O-])[O-])[C@@H](O)C(=O)NCCC(=O)NCCS

The same reaction in each source database:
- BiGG: Coenzyme A + H+ + Stearidonic acid C18:4, n-3 = H2O H2O + Stearidonyl coenzyme A
- VMH: Water + stearidonyl coenzyme A => h + Coenzyme A + stearidonic acid C18:4, n-3

Names: Palmitoyl Coenzyme A Hydrolase

Source identifiers: BiGG HMR_0354, VMH HMR_0354
MetaNetX MNXR158322
